Signaling by NOTCH (SBML model, repository jeszyman/biotools) (part 4 of 6)

The Notch Signaling Pathway (NSP) is a highly conserved pathway for cell-cell communication. NSP is involved in the regulation of cellular differentiation, proliferation, and specification. For example, it is utilised by continually renewing adult tissues such as blood, skin, and gut epithelium not only to maintain stem cells in a proliferative, pluripotent, and undifferentiated state but also to direct the cellular progeny to adopt different developmental cell fates. Analogously, it is used during embryonic development to create fine-grained patterns of differentiated cells, notably during neurogenesis where the NSP controls patches such as that of the vertebrate inner ear where individual hair cells are surrounded by supporting cells.This process is known as lateral inhibition: a molecular mechanism whereby individual cells within a field are stochastically selected to adopt particular cell fates and the NSP inhibits their direct neighbours from doing the same. The NSP has been adopted by several other biological systems for binary cell fate choice. In addition, the NSP is also used during vertebrate segmentation to divide the growing embryo into regular blocks called somites which eventually form the vertebrae. The core of this process relies on regular pulses of Notch signaling generated from a molecular oscillator in the presomatic mesoderm.The Notch receptor is synthesized in the rough endoplasmic reticulum as a single polypeptide precursor. Newly synthesized Notch receptor is proteolytically cleaved in the trans-golgi network, creating a heterodimeric mature receptor comprising of non-covalently associated extracellular and transmembrane subunits. This assembly travels to the cell surface ready to interact with specific ligands. Following ligand activation and further proteolytic cleavage, an intracellular domain is released and translocates to the nucleus where it regulates gene expression.

25. Phosphorylated NICD1 binds FBXW7: FBXW7:SKP1:CUL1:RBX1 [nucleoplasm] [nucleoplasm] + p-NICD1 [nucleoplasm] [nucleoplasm] => p-NICD1:FBXW7:SKP1:CUL1:RBX1 [nucleoplasm] [nucleoplasm]
   The E3 ubiquitin ligase FBXW7, a homologue of C. elegans sel-10, binds phosphorylated NOTCH1 intracellular domain, p-NICD1 (Oberg et al. 2001, Fryer et al. 2004, Wu et al. 2001). FBXW7 is a substrate recognition component of an E3 ubiquitin-protein ligase complex that also contains SKP1, CUL1 and RBX1. FBXW7 has three transcriptional isoforms, known as FBXW7 alpha, FBXW7 beta and FBXWT gamma. While FBXW7 beta is cytosolic, FBXW7 alpha and gamma are nuclear, with FBXW7 gamma localizing to the nucleolus. FBXW7 alpha is the most abundant isoform and the one directly shown to interact with NICD1 (Welcker and Clurman 2008).
26. NICD1 is phosphorylated by CDK8: ATP [nucleoplasm] [nucleoplasm] + NOTCH1 Coactivator Complex:CDK8:CCNC [nucleoplasm] [nucleoplasm] => ADP [nucleoplasm] [nucleoplasm] + CREBBP [nucleoplasm] [nucleoplasm] + PCAF [nucleoplasm] [nucleoplasm] + CDK8:CCNC [nucleoplasm] [nucleoplasm] + RBPJ:SNW1 [nucleoplasm] [nucleoplasm] + EP300 [nucleoplasm] [nucleoplasm] + MAML [nucleoplasm] [nucleoplasm] + p-NICD1 [nucleoplasm] [nucleoplasm]
   catalyst: NOTCH1 Coactivator Complex:CDK8:CCNC [nucleoplasm] [nucleoplasm]
   EC 2.7.11.22
   CDK8 phosphorylates conserved serine residues in the TAD and PEST domains of NICD1. Phosphorylation targets NICD1 for ubiquitination and degradation, ultimately terminating transcriptional activity of NOTCH1 (Fryer et al. 2004).
27. HES1 binds TLE: HES1 [nucleoplasm] [nucleoplasm] + TLE [nucleoplasm] [nucleoplasm] => HES1:TLE [nucleoplasm] [nucleoplasm]
   Enhancer of split, a Drosophila orthologue of HES, is a basic-helix-loop-helix (bHLH) protein that represses transcription during Drosophila nervous system development. Groucho, the Drosophila homologue of TLE proteins, binds to the WRPW motif of Enhancer of split, resulting in the formation of a transcriptional co-repressor involved in the regulation of neurogenesis, segmentation and sex determination (Paroush et al. 1994). The interaction of HES1 and TLE proteins is conserved in mammals and the WRPW motif of HES1 plays the key role in the formation of HES1:TLE complex (Fisher et al. 1996, Grbavec and Stifani 1996).
28. NICD1 displaces co-repressor complex from RBPJ (CSL): RBPJ:NCOR corepressor complex [nucleoplasm] [nucleoplasm] + NICD1 [nucleoplasm] [nucleoplasm] => NCOR:HDAC:TBL1 [nucleoplasm] [nucleoplasm] + NICD1:RBPJ:SNW1 [nucleoplasm] [nucleoplasm]
   In the absence of NICD1, RBPJ (CSL) is bound to a co-repressor complex that includes NCOR proteins, NCOR1 and/or NCOR2 (also known as SMRT) and HDAC histone deacetylases. Both NCOR and HDAC proteins interact with RBPJ (CSL) through a repression domain in RBPJ. When bound to the co-repressor complex, RBPJ (CSL) represses transcription of NOTCH target genes (Kao et al. 1998). The co-repressor complex also contains SNW1 (SKIP), which interacts with RBPJ (CSL) in a repression-domain independent way (Zhou et al. 2000), TBL1X (TBL1) and TBL1XR1 (TBLR1) (Perissi et al. 2004). NICD1 binds to RBPJ (CSL) and SNW1 (SKIP) and displaces NCOR and HDAC proteins (Kao et al. 1998). TBL1X and TBL1XR1 facilitate displacement of NCOR and HDAC and positively regulated NOTCH-mediated transcription probably by r
29. NOTCH1 Coactivator Complex binds HES5 promoter: NOTCH1 Coactivator Complex [nucleoplasm] [nucleoplasm] + HES5 gene [nucleoplasm] [nucleoplasm] => NOTCH1 Coactivator Complex:HES5 Gene [nucleoplasm] [nucleoplasm]
   NICD1, as a part of the NOTCH1 Coactivator Complex, binds to the HES5 promoter (Arnett et al. 2010).
30. NOTCH1 Coactivator Complex binds HES1 promoter: HES1 gene [nucleoplasm] [nucleoplasm] + NOTCH1 Coactivator Complex [nucleoplasm] [nucleoplasm] => NOTCH1 Coactivator Complex:HES1 Gene [nucleoplasm] [nucleoplasm]
   NOTCH1 coactivator complex binds the promoter of HES1 gene and directly stimulates HES1 transcription (Jarriault et al. 1995).
31. NICD1 in complex with RBPJ (CSL) recruits MAML: CREBBP [nucleoplasm] [nucleoplasm] + PCAF [nucleoplasm] [nucleoplasm] + EP300 [nucleoplasm] [nucleoplasm] + MAML [nucleoplasm] [nucleoplasm] + NICD1:RBPJ:SNW1 [nucleoplasm] [nucleoplasm] => NOTCH1 Coactivator Complex [nucleoplasm] [nucleoplasm]
   The minimal functional NOTCH coactivator complex that activates transcription from NOTCH regulatory elements is a heterotrimer composed of MAML (mastermind-like), NICD (NOTCH intracellular domain) and RBPJ (CSL) (Fryer et al. 2002). Structural studies indicate that NOTCH:RBPJ complexes can be pre-assembled on promoters of NOTCH-target genes and that MAML binds to a composite groove created by RBPJ and the NOTCH ankyrin domain (Nam et al. 2006). MAML is able to interact directly with a histone acetyltransferases EP300 (p300) and CREBBP. The presence of EP300 strongly activates NOTCH1 coactivator complex-mediated transcription and this positive effect is blocked by Lys-CoA, a selective inhibitor of EP300 histone acetyltransferase activity (Fryer et al. 2002). NICD1:RBPJ:MAML-mediated transcr
32. MAML in complex with NICD1 recruits CDK8: CDK8:CCNC [nucleoplasm] [nucleoplasm] + NOTCH1 Coactivator Complex [nucleoplasm] [nucleoplasm] => NOTCH1 Coactivator Complex:CDK8:CCNC [nucleoplasm] [nucleoplasm]
   After NOTCH1 coactivator complex is assembled on a NOTCH-target promoter, MAML (mastermind-like) recruits CDK8 in complex with cyclin C (CDK:CCNC) (Fryer et al. 2004).
33. Ubiquitination of NICD1 by FBWX7: Ub [nucleoplasm] [nucleoplasm] + p-NICD1:FBXW7:SKP1:CUL1:RBX1 [nucleoplasm] [nucleoplasm] => FBXW7:SKP1:CUL1:RBX1 [nucleoplasm] [nucleoplasm] + Ub-p-NICD1 [nucleoplasm] [nucleoplasm]
   catalyst: p-NICD1:FBXW7:SKP1:CUL1:RBX1 [nucleoplasm] [nucleoplasm]
   EC 6.3.2.19
   Once bound to FBXW7, phosphorylated NICD1 is ubiquitinated, which leads to degradation of NICD1 and downregulation of NOTCH1 signaling. FBXW7-mediated ubiquitination and degradation of NOTCH1 depend on the C-terminally located PEST domain of NOTCH1 (Fryer et al. 2004, Oberg et al. 2001, Wu et al. 2001). The PEST domain in NOTCH1 and the substrate binding WD40 domain in FBXW7 are frequent targets of mutations in T-cell acute lymphoblastic leukemia - T-ALL (Welcker and Clurman 2008).
34. NICD1 binds HIF1A: HIF1A [nucleoplasm] [nucleoplasm] + NICD1 [nucleoplasm] [nucleoplasm] => NICD1:HIF1A [nucleoplasm] [nucleoplasm]
   When the oxygen supply is low, hypoxia-inducible factor 1-alpha (HIF1A) accumulates in the nucleus where it binds and prolongs the half-life of NICD1, resulting in increased NICD1-mediated transcription and consequent inhibition of cellular differentiation.
35. NOTCH1 stimulates HES1 transcription: HES1 gene [nucleoplasm] [nucleoplasm] => HES1 [nucleoplasm] [nucleoplasm]
   stimulator: NOTCH1 Coactivator Complex:HES1 Gene [nucleoplasm] [nucleoplasm]
   NOTCH1 coactivator complex binds the promoter of HES1 gene and directly stimulates HES1 transcription. HES1 belongs to the bHLH family of transcription factors (Jarriault et al. 1995).
36. NOTCH1 stimulates HES5 transcription: HES5 gene [nucleoplasm] [nucleoplasm] => HES5 [nucleoplasm] [nucleoplasm]
   stimulator: NOTCH1 Coactivator Complex:HES5 Gene [nucleoplasm] [nucleoplasm]
   Binding of the NOTCH1 Coactivator Complex to the HES5 promoter stimulates HES5 transcription (Arnett et al. 2010).
37. NOTCH1 Coactivator Complex binds MYC promoter: NOTCH1 Coactivator Complex [nucleoplasm] [nucleoplasm] + MYC gene [nucleoplasm] [nucleoplasm] => NOTCH1 Coactivator Complex:MYC Gene [nucleoplasm] [nucleoplasm]
   NICD1, as a part of the NOTCH1 Coactivator Complex, binds to the MYC promoter (Palomero et al. 2006).
38. Gamma-secretase cleaves NOTCH4: NEXT4 [plasma membrane] [plasma membrane] => NICD4 [cytosol] [cytosol] + NOTCH4(1432-1466) [plasma membrane] [plasma membrane]
   catalyst: gamma-secretase complex [plasma membrane] [plasma membrane]
   EC 3.4.23
   NEXT4 fragment of NOTCH4 is further cleaved at the S3 site by the gamma-secretase complex, which releases the intracellular domain NICD4 into the cytosol (Saxena et al. 2001, Das et al. 2004).
39. JAG1 binds NOTCH4: NOTCH4 [plasma membrane] [plasma membrane] + JAG1 [plasma membrane] [plasma membrane] => JAG1:NOTCH4 [plasma membrane] [plasma membrane]
   JAG1 can activate NOTCH4 signaling, based on co-culture of JAG1-expressing and NOTCH4 expressing HUVEC cells (human umbilical vein endothelial cell line) (Shawber et al. 2007). JAG1 and NOTCH4 are upregulated in human ER+ breast cancers resistant to anti-estrogen therapy, which correlates with an increase in population of breast cancer stem cells (Simoes et al. 2015).
40. NICD4 traffics to the nucleus: NICD4 [cytosol] [cytosol] => NICD4 [nucleoplasm] [nucleoplasm]
   inhibitor: p-4S-NICD4:YWHAZ dimer [cytosol] [cytosol]
   The cytosolic NICD4 translocates to the nucleus. Trafficking of NICD4 to the nucleus is negatively regulated by binding of NICD4 to 14-3-3-zeta (YWHAZ), which happens upon NICD4 phosphorylation by activated AKT1 (Ramakrishnan et al. 2015).
41. DLL4 binds NOTCH4: NOTCH4 [plasma membrane] [plasma membrane] + DLL4 [plasma membrane] [plasma membrane] => DLL4:NOTCH4 [plasma membrane] [plasma membrane]
   Both DLL4 and NOTCH4 are strongly expressed in the vascular endothelium and DLL4 is able to activate NOTCH4 signaling (Shutter et al. 2000, Shawber et al. 2003, Shawber et al. 2007). In mice, Notch4 and Dll4 are specifically expressed in arterial endothelial cells, and Dll4 is required for normal arterial patterning and development (Duarte et al. 2004).
42. ADAM10 cleaves NOTCH4: DLL4:NOTCH4,JAG1:NOTCH4 [plasma membrane] [plasma membrane] => NEXT4 [plasma membrane] [plasma membrane]
   catalyst: ADAM10:Zn2+ [plasma membrane] [plasma membrane]
   Based on sequence similarity with other NOTCH family members and the requirement for knockout of both Notch1 and Notch4 in endothelial cells to recapitulate vasculature defects seen upon endothelial cell-specific Adam10 knockout, it is plausible that ADAM10 cleaves ligand-activated NOTCH4, releasing the membrane-bound NEXT4 fragment (Alabi et al. 2016).
43. NOTCH4 binds FLT4 gene promoter: NOTCH4 coactivator complex [nucleoplasm] [nucleoplasm] + FLT4 gene [nucleoplasm] [nucleoplasm] => NOTCH4 coactivator complex:FLT4 gene [nucleoplasm] [nucleoplasm]
   The NOTCH4 coactivator complex, composed of NICD4 (NOTCH4 intracellular domain fragment), RBPJ (CSL) and one of mastermind proteins, MAML1, MAML2 or MAML3, binds to CSL response elements in the promoter of the FLT4 (VEGFR3) gene, encoding Vascular endothelial growth factor receptor-3 (Shawber et al. 2007).
44. NICD4 binds RBPJ and MAML in the nucleus: NICD4 [nucleoplasm] [nucleoplasm] + MAML [nucleoplasm] [nucleoplasm] + RBPJ [nucleoplasm] [nucleoplasm] => NOTCH4 coactivator complex [nucleoplasm] [nucleoplasm]
   In the nucleus, NICD4 forms a complex with RBPJ (CBF1, CSL) and MAML (mastermind) proteins MAML1, MAML2 or MAML3 (possibly also MAMLD1). NICD4:RBPJ:MAML complex activates transcription from RBPJ-binding promoter elements (Lin et al. 2002).Besides NICD4, RBPJ and MAML, NOTCH4 coactivator complex likely includes other proteins, shown as components of the NOTCH1 coactivator complex. Since disruption of the RBPJ:NCOR corepressor and MAML-mediated recruitment of transcriptional activators has not been studied in the context of NICD4, it is not shown here. More details are available in the pathway Signaling by NOTCH1.NOTCH4 does not alter DNA binding specificity of RBPJ (Del Bianco et al. 2010).
45. HEY1 gene expression is stimulated by NOTCH4: HEY1 gene [nucleoplasm] [nucleoplasm] => HEY1 [nucleoplasm] [nucleoplasm]
   stimulator: NOTCH4 coactivator complex [nucleoplasm] [nucleoplasm]
   Increased NOTCH4 levels correlate with increased HEY1 gene expression (Tsunematsu et al. 2004, Simoes et al. 2015, Bonyadi Rad et al. 2016, Fukusumi et al. 2018). NOTCH4-mediated upregulation of HEY1 in head and neck squamous cell carcinoma (HNSCC) is associated with epithelial-to-mesenchymal transition (EMT) phenotype (Fukusumi et al. 2018). In melanoma, however, HEY1 and HEY2 expression downstream of NOTCH4 is associated with mesenchymal-to-epithelial-like transition and reduced invasiveness (Bonyadi Rad et al. 2016).
46. NOTCH4 binds SMAD3: NICD4 [cytosol] [cytosol] + p-S423,S425-SMAD3 [cytosol] [cytosol] => NICD4:p-S423,S425-SMAD3 [cytosol] [cytosol]
   NOTCH4 intracellular domain fragment (NICD4) binds phosphorylated SMAD3 upon activation of TGF-beta signaling. (Sun et al. 2005, Grabias and Konstantopoulos 2013). NICD4 may also bind SMAD2 and SMAD4 (Sun et al. 2005). NICD4 promotes ubiquitination and proteasome-mediated degradation of SMAD3 through and unknown mechanism (Grabias and Konstantopoulos 2013) and inhibits transcription mediated by the heterotrimer of SMAD3, SMAD2 and SMAD4, thus negatively regulating TGF-beta signaling (Sun et al. 2005, Grabias and Konstantopoulos 2013).
47. FLT4 gene expression is stimulated by NOTCH4: FLT4 gene [nucleoplasm] [nucleoplasm] => FLT4 [plasma membrane] [plasma membrane]
   stimulator: NOTCH4 coactivator complex:FLT4 gene [nucleoplasm] [nucleoplasm]
   Transcription of the FLT4 (VEGFR3) gene, encoding Vascular endothelial growth factor receptor-3, is directly stimulated by the NOTCH4 co-activator complex (Shawber et al. 2007).
48. HES1 gene expression is stimulated by NOTCH4: HES1 gene [nucleoplasm] [nucleoplasm] => HES1 [nucleoplasm] [nucleoplasm]
   stimulator: NOTCH4 coactivator complex [nucleoplasm] [nucleoplasm]
   NOTCH4 expression correlates with increased HES1 gene transcription in different cell types (Raafat et al. 2004, Lai et al. 2013, Simoes et al. 2015). A recombinant human NICD4 stimulates transcription from the recombinant human HES1-luciferase reporter construct (Raafat et al. 2004).
49. ACTA2 gene expression is stimulated by NOTCH1, NOTCH2 and NOTCH4: ACTA2 gene [nucleoplasm] [nucleoplasm] => ACTA2 [cytosol] [cytosol]
   stimulator: NOTCH1,NOTCH2,NOTCH4 coactivator complex [nucleoplasm] [nucleoplasm]
   ACTA2 gene, encoding smooth muscle alpha actin, possesses several RBPJ (CSL) response elements in its promoter region. Transcription of ACTA2 is positively regulated by NOTCH1, NOTCH2 and NOTCH4 (Tang et al. 2008).
50. HEY2 gene expression is stimulated by NOTCH4: HEY2 gene [nucleoplasm] [nucleoplasm] => HEY2 [nucleoplasm] [nucleoplasm]
   stimulator: NOTCH4 coactivator complex [nucleoplasm] [nucleoplasm]
   Increased NOTCH4 levels and activity correlate with increased HEY2 gene expression (Bargo et al. 2010, Simoes et al. 2015, Bonyadi Rad et al. 2016).
51. HES5 gene expression is stimulated by NOTCH4: HES5 gene [nucleoplasm] [nucleoplasm] => HES5 [nucleoplasm] [nucleoplasm]
   stimulator: NOTCH4 coactivator complex [nucleoplasm] [nucleoplasm]
   The NOTCH4 co-activator complex, composed of NICD4 (NOTCH4 intracellular domain), RBPJ (CSL) and one of mastermind proteins, MAML1, MAML2 or MAML3, stimulates transcription from the HES5 gene promoter. The highest level of transcriptional activation of HES5 by NOTCH4 is seen when MAML2 is overexpressed, compared to the other two MAML proteins (Lin et al. 2002).
52. Proteasome degrades ubiquitinated NICD4: PolyUb-p-NICD4 [nucleoplasm] [nucleoplasm] => 3 Ub [nucleoplasm] [nucleoplasm]
   catalyst: 26S proteasome [nucleoplasm] [nucleoplasm]
   FBXW7-mediated ubiquitination targets NICD4 (NOTCH4 intracellular domain fragment) for proteasome-mediated degradation (Wu et al. 2001).
53. p-4S-NICD4 binds YWHAZ: YWHAZ dimer [cytosol] [cytosol] + p-4S-NICD4 [cytosol] [cytosol] => p-4S-NICD4:YWHAZ dimer [cytosol] [cytosol]
   AKT1-mediated phosphorylation of NOTCH4 intracellular domain fragment NICD4 leads to binding of NICD4 to 14-3-3-zeta (YWHAZ). Binding to YWHAZ sequesters NICD4 to the cytosol, preventing its trafficking to the nucleus, and thus negatively regulates NOTCH4 signaling (Ramakrishnan et al. 2015).
54. NICD4 binds to TACC3: TACC3 [cytosol] [cytosol] + NICD4 [cytosol] [cytosol] => NICD4:TACC3 [cytosol] [cytosol]
   Based on studies in mice, the intracellular domain of NOTCH4, NICD4, binds to transforming acidic coiled-coil protein-3 (TACC3). TACC3 is implicated as a negative regulator of NOTCH4 signaling and may compete with NICD4 binding to RBPJ (Bargo et al. 2010).
55. FBXW7 promotes ubiquitination of p-NICD4: 3 Ub [nucleoplasm] [nucleoplasm] + p-NICD4 [nucleoplasm] [nucleoplasm] => PolyUb-p-NICD4 [nucleoplasm] [nucleoplasm]
   catalyst: FBXW7:SKP1:CUL1:RBX1 [nucleoplasm] [nucleoplasm]
   The E3 ubiquitin ligase FBXW7, a component of the SCF ubiquitin ligase complex, binds to and ubiquitinates phosphorylated NICD4 (NOTCH4 intracellular domain fragment), targeting it for proteasome-mediated degradation (Wu et al. 2001). The level of NICD4 is significantly increased in Fbxw7 knockout mouse embryos, which die in utero and have impaired development of the vascular system (Tsunematsu et al. 2004). Notch4 level also increases when Fbxw7 is downregulated by RNA in mouse embryonic fibroblasts (Mao et al. 2004).
56. AKT1 phosphorylates NOTCH4: 4 ATP [cytosol] [cytosol] + NICD4 [cytosol] [cytosol] => p-4S-NICD4 [cytosol] [cytosol] + 4 ADP [cytosol] [cytosol]
   catalyst: p-T308,S473-AKT1 [cytosol] [cytosol]
   EC 2.7.11
   Recombinant human AKT1 phosphorylates recombinant human NICD4 on four AKT-target sites conserved in primates: S1495, S1847, S1865 and S1917 (Ramakrishnan et al. 2015).
57. Unknown kinase phosphorylates NICD4: NICD4 [nucleoplasm] [nucleoplasm] => p-NICD4 [nucleoplasm] [nucleoplasm]
   catalyst: Unknown protein kinase [nucleoplasm] [nucleoplasm]
   Unknown protein kinase phosphorylates the C-terminus of NICD4 (NOTCH4 intracellular domain fragment) (Wu et al. 2001).
58. Glycosylation of Pre-NOTCH by FRINGE: UDP-GlcNAc [Golgi lumen] [Golgi lumen] + Glc,Fuc-Pre-NOTCH [Golgi membrane] [Golgi membrane] => Glc,GlcNAc-Fuc-Pre-NOTCH [Golgi membrane] [Golgi membrane] + UDP [Golgi lumen] [Golgi lumen]
   catalyst: Fringe family [Golgi membrane] [Golgi membrane]
   EC 2.4.1.222
   The Fringe family (CAZy family GT31) of glycosyltransferases in mammals includes LFNG (lunatic fringe; MIM:602576), MFNG (manic fringe; MIM:602577) and RFNG (radical fringe; MIM:602578). Fringe enzymes function in the Golgi apparatus where they initiate the elongation of O-linked fucose on fucosylated peptides by the addition of a beta-1,3-N-acetylglucosaminyl group (GlcNAc) (Moloney et al. 2000). Fringe enzymes elongate conserved O fucosyl residues conjugated to EGF repeats of NOTCH, modulating NOTCH activity (Cohen et al. 1997, Johnston et al. 1997) by decreasing the affinity of NOTCH extracellular domain for JAG ligands (Bruckner et al. 2000). In developing mouse thymocytes, Lfng enhances Notch1 activation by Dll4, resulting in prolonged Notch1 signaling that promotes self-renewal of TC
59. Galactosylation of Pre-NOTCH: UDP-Gal [Golgi lumen] [Golgi lumen] + Glc,GlcNAc-Fuc-Pre-NOTCH [Golgi membrane] [Golgi membrane] => UDP [Golgi lumen] [Golgi lumen] + Glc,Gal-GlcNAc-Fuc-Pre-NOTCH [Golgi membrane] [Golgi membrane]
   catalyst: B4GALT1 homodimer [Golgi membrane] [Golgi membrane]
   EC 2.4.1.38
   Beta-1,4-galactosyltransferase 1 (B4GALT1) is a Golgi membrane enzyme responsible for galactosylation of N-acetylglucosaminyl group added by fringe enzymes to O-linked fucosyl residues on NOTCH. This results in formation of trisaccharide chains on NOTCH (Gal-beta1,4-GlcNAc-beta1,3-fucitol), and is a necessary step for fringe-mediated modulation of NOTCH signaling.
60. NOTCH precursor cleaved to form mature NOTCH: Glc,Fuc-Pre-NOTCH [Golgi membrane] [Golgi membrane] => NOTCH [Golgi membrane] [Golgi membrane]
   catalyst: FURIN [Golgi membrane] [Golgi membrane]
   EC 3.4.21
   The NOTCH receptor is synthesized as a precursor polypeptide (approx. 300 kDa) associated with the endoplasmic reticulum membrane. The mature NOTCH receptor is produced by proteolytic cleavage to form a heterodimer. The enzyme responsible is a furin-like convertase which cleaves the full-length precursor into a transmembrane fragment (NTM) of approximate size 110 kDa and an extracellular fragment (NEC) of approximate size 180 kDa. The mature NOTCH receptor is reassembled as a heterodimer (Blaumueller et al. 1997, Logeat et al. 1998). Both disulfide bonds and calcium-mediated ionic interactions stabilize the heterodimer (Rand et al. 2000, Gordon et al. 2009). This process takes place in the trans-Golgi network . Mammalian NOTCH is predominantly presented as a heterodimer on the cell surface
61. Transport of NOTCH precursor to Golgi: Glc,Fuc-Pre-NOTCH [endoplasmic reticulum membrane] [endoplasmic reticulum membrane] => Glc,Fuc-Pre-NOTCH [Golgi membrane] [Golgi membrane]
   stimulators: RAB6A [Golgi membrane] [Golgi membrane], ATP2A1-3 [endoplasmic reticulum membrane] [endoplasmic reticulum membrane]
   inhibitor: SEL1L [endoplasmic reticulum membrane] [endoplasmic reticulum membrane]
   NOTCH receptor precursors (Pre-NOTCH) traffic from the endoplasmic reticulum to the Golgi. Endoplasmic reticulum calcium ATPases are required for maintenance of high levels of calcium and positively regulate NOTCH trafficking, perhaps by ensuring proper NOTCH folding. Exit of NOTCH precursors from the endoplasmic reticulum is negatively regulated by SEL1L (Li et al. 2010, Sundaram et al. 1993), an endoplasmic reticulum membrane protein that is part of the ERAD (endoplasmic reticulum associated degradation) system, which performs quality control and triggers degradation of misfolded proteins (Francisco et al. 2010). NOTCH trafficking through the Golgi and trans-Golgi network is positively regulated by RAB6, a Golgi membrane GTPase.
62. Fringe-modified Pre-NOTCH is cleaved by FURIN: Glc,Sia-Gal-GlcNAc-Fuc-Pre-NOTCH [Golgi membrane] [Golgi membrane] => FRINGE-modified NOTCH [Golgi membrane] [Golgi membrane]
   catalyst: FURIN [Golgi membrane] [Golgi membrane]
   EC 3.4.21
   Cleavage of fringe-modified NOTCH by FURIN has not been examined directly, but since mature, plasma membrane-anchored NOTCH receptors are typically cleaved by FURIN (Blaumueller et al. 1997) and fringe-modified NOTCH functions at the cell surface (Moloney et al. 2000), it is expected that fringe-modified NOTCH is processed by FURIN cleavage. The exact order of fringe-mediated glycosylation and FURIN cleavage has not been experimentally established, but since FURIN localizes to the trans-Golgi network -TGN (Teuchert et al. 1999), while fringe has not been associated with TGN, it is likely that modification of NOTCH by fringe enzymes precedes FURIN-mediated cleavage.
63. Sialylation of Pre-NOTCH: CMP-Neu5Ac [Golgi lumen] [Golgi lumen] + Glc,Gal-GlcNAc-Fuc-Pre-NOTCH [Golgi membrane] [Golgi membrane] => CMP [Golgi lumen] [Golgi lumen] + Glc,Sia-Gal-GlcNAc-Fuc-Pre-NOTCH [Golgi membrane] [Golgi membrane]
   catalyst: ST3GAL3/4/6 [Golgi membrane] [Golgi membrane]
   EC 2.4.99.4
   Mature fringe-modified NOTCH usually has a tetrasaccharide attached to conserved fucosylated serine and threonine residues in EGF repeats. The chemical structure of these tetrasaccharides is Sia-alpha2,3-Gal-beta1,4-GlcNAc-beta1,3-fucitol (Moloney et al. 2000). The identity of sialyltransferase(s) that add sialic acid to galactose remains unknown in this context. Based on the type of chemical bonds in the tetrasaccharide, there are three known Golgi membrane sialyltransferases that could perform this function: ST3GAL3, ST3GAL4, ST3GAL6 (Harduin-Lepers et al. 2001).
64. Transport of fringe-modified NOTCH to plasma membrane: FRINGE-modified NOTCH [Golgi membrane] [Golgi membrane] => Fringe-modified NOTCH [plasma membrane] [plasma membrane]
   inhibitor: TMED2 [endoplasmic reticulum-Golgi intermediate compartment membrane] [endoplasmic reticulum-Golgi intermediate compartment membrane]
   Fringe-modified NOTCH functions at the plasma membrane. The transport of fringe-modified NOTCH to the plasma membrane from Golgi has not been studied directly, but is assumed to share properties of transport of mature NOTCH receptors that are not modified by fringe.
65. Mature NOTCH heterodimer traffics to the plasma membrane: NOTCH [Golgi membrane] [Golgi membrane] => NOTCH [plasma membrane] [plasma membrane]
   inhibitor: TMED2 [endoplasmic reticulum-Golgi intermediate compartment membrane] [endoplasmic reticulum-Golgi intermediate compartment membrane]
   Mature NOTCH translocates from the Golgi to plasma membrane. In Caenorhabditis elegans, a Golgi membrane protein sel-9, a homolog of mammalian TMED2, acts as a quality controller and prevents misfolded lin-12, a NOTCH homolog, to reach the cell surface.
66. NOTCH4 gene transcription is inhibited by RUNX1: NOTCH4 gene [nucleoplasm] [nucleoplasm] => NOTCH4 mRNA [cytosol] [cytosol]
   inhibitor: RUNX1:NOTCH4 gene [nucleoplasm] [nucleoplasm]
   RUNX1 binding to intron 29 of the NOTCH4 gene represses NOTCH4 transcription. RUNX1-mediated inhibition of NOTCH4 expression contributes to differentiation of human pluripotent stem cells into megakaryocytes (Li et al. 2018).